Investigating the mechanism of hepatocellular carcinoma progression by constructing genetic and epigenetic networks using NGS data identification and big database mining method
Investigating the mechanism of hepatocellular carcinoma progression by constructing genetic and epigenetic networks using NGS data identification and big database mining method. Cheng-Wei Li, et al. Oncotarget. 2016 Nov 29;7(48):79453-79473. PMC5346727, F4

The yellow frames and lines represent stage II HCC, while the dark green frames and lines represent stage III HCC. Blue nodes represent DNA methylation. Dark lines and frames represent components observed in both stage II and stage III. The green and red ovals represent transcription factors (TFs) and miRNAs, respectively. The upward yellow arrowhead represents miRNA upregulation during stage III HCC, compared to that in stage II. The downward blue arrowhead represents miRNA downregulation in stage III compared to that in stage II. TRAF2, MAP2K4, MAP4K2, NFKB1, MAPKAPK2, DAXX, TAB2, DIT3, CDC25B, FOS, JUN, JUND, IKBKG, HSPB1, PPP3CA, and NFATC2 are involved in the MAPK signaling pathway during stage II HCC. The transcription factors DDIT3, JUN, and NFKB1 are activated by a number of stress signals including the MAPK signaling pathway, which induces cell proliferation, apoptosis, and cell cycle. TRAF2, TNFRSF1A, FOS, HRAS, PDGFB, JUN, IKBKG, RAP1A, NFKB1, NFKB2, and DAXX are involved in the MAPK signaling pathway, whereas E2F4, GDF6, SMAD6, PPP2CB, and BMPR1B regulate the TGF-β pathway during stage III HCC. The transcription factors JUN, NFKB1, and E2F4 are activated by stress signals, including the MAPK signaling and TGF-β pathways, inducing cellular responses such as cell proliferation, apoptosis, cell cycle, cell survival, and metastasis. miRNA and DNA methylation dysregulation may contribute to the perturbation of the MAPK and TGF-β pathway, resulting in aberrant cellular responses and HCC progression from stage II to stage III. Obviously, the perturbation of the MAPK pathway and the activation of the TGF-β pathway owing to the differences in epigenetic miRNA regulation and DNA methylation may be the major mechanism of HCC progression from stage II to stage III. DDIT3, PDGFB, and JUN were selected as potential drug targets to prevent the progression of HCC from stage II to stage III.

Text mining of the figure suggests these Homo sapiens genes: CDC25B, MAP4K2, TNFRSF1A, PDGFB, BMPR1B, TAB2, MAPKAPK2, JUND, RAP1A, TRAF2, HRAS, HSPB1, PPP3CA, NFATC2, GDF6, MYC, DAXX, IKBKG, SMAD6, TF, DDIT3, MIR182, NFKB1, JUN, E2F4, CYLD, GATA4, ADM, HDAC9, CAPNS1, NEK2, PANK1
Text mining of the figure suggests these Mus musculus genes: Cdc25b, Map4k2, Tnfrsf1a, Pdgfb, Bmpr1b, Tab2, Mapkapk2, Jund, Rap1a, Traf2, Hras, Hspb1, Ppp3ca, Nfatc2, Gdf6, Myc, Daxx, Ikbkg, Smad6, Ddit3, Mir182, Nfkb1, Jun, E2f4, Cyld, Gata4, Adm, Hdac9, Capns1, Nek2, Pank1
